MNXR182108: phosphatidylserine decarboxylase

Reaction: CO2 (MNXM13) + PE(20:2(11Z,14Z)/18:3(9Z,12Z,15Z)) (MNXM32616) = PS(20:2(11Z,14Z)/18:3(9Z,12Z,15Z)) (MNXM32617)
Mass and charge balanced.
EC numbers: 4.1.1.65 (phosphatidylserine decarboxylase)

The same reaction in each source database:
- ModelSEED rxn36974 (phosphatidylserine decarboxylase; PHOSPHASERDECARB-RXN.c.metaexp.CPD-8388_CPD-8402; PS decarboxylase; phosphatidyl-L-serine carboxy-lyase; phosphatidyl-L-serine carboxy-lyase (phosphatidylethanolamine-forming)): H+ + 1-(11Z,14Z-eicosadienoyl)-2-(9Z,12Z,15Z-octadecadienoyl)-sn-glycero-3-phosphoserine = CO2 + 1-(11Z,14Z-eicosadienoyl)-2-(9Z,12Z,15Z-octadecatrienoyl)-sn-glycero-3-phosphoethanolamine
- ModelSEED rxn36997 (phosphatidylserine decarboxylase; PHOSPHASERDECARB-RXN.m.metaexp.CPD-8388_CPD-8402; PS decarboxylase; phosphatidyl-L-serine carboxy-lyase; phosphatidyl-L-serine carboxy-lyase (phosphatidylethanolamine-forming)): H+ + 1-(11Z,14Z-eicosadienoyl)-2-(9Z,12Z,15Z-octadecadienoyl)-sn-glycero-3-phosphoserine = CO2 + 1-(11Z,14Z-eicosadienoyl)-2-(9Z,12Z,15Z-octadecatrienoyl)-sn-glycero-3-phosphoethanolamine
